Reaction catalysed:
- (E)-cinnamate + UDP-alpha-D-glucose = 1-O-(trans-cinnamoyl)-beta-D-glucose + UDP
Rhea reactions: (E)-cinnamate + UDP-alpha-D-glucose = 1-O-(trans-cinnamoyl)-beta-D-glucose + UDP (RHEA:13437)

Swiss-Prot proteins (6 in 3 organisms):
- Arabidopsis thaliana (Mouse-ear cress): UGT84A1 (Q5XF20), UGT84A3 (O23401), UGT84A4 (O23402)
- Fragaria ananassa (Strawberry) (Fragaria chiloensis x Fragaria virginiana): GT2 (Q66PF4)
- Punica granatum (Pomegranate): UGT84A23 (A0A193AUF6), UGT84A24 (A0A193AU77)

This is EC 2.4.1.177, cinnamate beta-D-glucosyltransferase.
Class: Transferases (EC 2.-.-.-) > Glycosyltransferases (EC 2.4.-.-) > Hexosyltransferases (EC 2.4.1.-)
Comments:
- 4-coumarate, 2-coumarate, benzoate, feruloate and caffeate can also act as acceptors, more slowly.
- Involved in the biosynthesis of chlorogenic acid in the root of the sweet potato.
